Regulator: KLF10 (KLF transcription factor 10)
Species: Homo sapiens
Database: CollecTRI2
Regulator class: DNA-binding transcription factor
Content: signed links from curated resources and from text mining of abstracts (ExTRI2); counts in brackets are statements of an increase or a decrease

Activated targets (45):
- ACVR1 (activin A receptor type 1): ExTRI2 (2 up, 0 down); PMID 32156482
- ALPP (alkaline phosphatase, placental): ExTRI2; PMID 29691553
- BAX (BCL2 associated X, apoptosis regulator): ExTRI2 (2 up, 1 down); PMID 25867342, 25338572, 23815903, 37210762, 17659279
- BCL2L11 (BCL2 like 11): ExTRI2; PMID 17659279
- BGLAP (bone gamma-carboxyglutamate protein): ExTRI2; PMID 29691553
- CASP3 (caspase 3): ExTRI2; PMID 37210762
- CDKN1A (cyclin dependent kinase inhibitor 1A): ExTRI2, TRRUST, DoRothEA_A (6 up, 0 down); PMID 12173049, 25578559, 22349513
- COL11A2 (collagen type XI alpha 2 chain): ExTRI2; PMID 37210762
- CTNNB1 (catenin beta 1): ExTRI2 (2 up, 0 down); PMID 35565995, 28201653
- CX3CR1 (C-X3-C motif chemokine receptor 1): ExTRI2; PMID 26472224
- DCSTAMP (dendrocyte expressed seven transmembrane protein): ExTRI2; PMID 21423731
- DKK1 (dickkopf Wnt signaling pathway inhibitor 1): ExTRI2 (4 up, 0 down); PMID 35565995
- DMP1 (dentin matrix acidic phosphoprotein 1): ExTRI2 (4 up, 0 down); PMID 26310138
- DSPP (dentin sialophosphoprotein): ExTRI2 (3 up, 0 down); PMID 26310138
- FBXO32 (F-box protein 32): ExTRI2; PMID 37585460
- FOXP3 (forkhead box P3): ExTRI2, IntAct, GEREDB, NTNU Curated (9 up, 0 down); PMID 22896699, 19198068, 19602726, 21471442, 24944246, 18278048, 33771560
- GLI1 (GLI family zinc finger 1): ExTRI2; PMID 29691553
- GPRC5C (G protein-coupled receptor class C group 5 member C): ExTRI2; PMID 37558192
- ITGAD (integrin subunit alpha D): TRRUST, GOA, NTNU Curated (4 up, 0 down); PMID 15087465, 15561714
- KDM6A (lysine demethylase 6A): ExTRI2; PMID 30948420
- KLF11 (KLF transcription factor 11): ExTRI2; PMID 32331236
- LCN2 (lipocalin 2): ExTRI2 (2 up, 0 down); PMID 29098164
- LIMD2 (LIM domain containing 2): ExTRI2; PMID 34713769
- LINC00629 (long independently transcribed non-coding RNA 629): ExTRI2; PMID 36445338
- MAOB (monoamine oxidase B): NTNU Curated; PMID 15024015
- MYOG (myogenin): ExTRI2; PMID 20945337
- NFATC1 (nuclear factor of activated T cells 1): ExTRI2; PMID 21423731
- PDLIM2 (PDZ and LIM domain 2): ExTRI2 (2 up, 0 down); PMID 34713769
- POMC (proopiomelanocortin): NTNU Curated; PMID 14576184
- PPARGC1A (PPARG coactivator 1 alpha): ExTRI2; PMID 28836014
- PTCH1 (patched 1): ExTRI2; PMID 29691553
- PTEN (phosphatase and tensin homolog): ExTRI2; PMID 25867342, 25338572, 36878898
- PTGS1 (prostaglandin-endoperoxide synthase 1): ExTRI2, TRRUST, NTNU Curated (6 up, 0 down); PMID 23178857
- RUNX2 (RUNX family transcription factor 2): ExTRI2, NTNU Curated (9 up, 1 down); PMID 21559363, 26310138, 29691553
- SERPINE1 (serpin family E member 1): ExTRI2, TRRUST (2 up, 0 down); PMID 12173049
- SERTAD1 (SERTA domain containing 1): ExTRI2 (2 up, 0 down); PMID 25578559
- SMAD4 (SMAD family member 4): NTNU Curated; PMID 12244575
- SP7 (Sp7 transcription factor): ExTRI2 (5 up, 0 down); PMID 26801561, 23682129
- SPP1 (secreted phosphoprotein 1): ExTRI2; PMID 29691553
- TGFB1 (transforming growth factor beta 1): ExTRI2, GEREDB, NTNU Curated (8 up, 1 down); PMID 12173049, 12072443, 16463363, 18630508, 19602726, 23178857, 35565995, 20171187 and 1 more
- TGFBI (transforming growth factor beta induced): ExTRI2, SIGNOR (3 up, 0 down); PMID 18359287
- TNFSF11 (TNF superfamily member 11): ExTRI2, NTNU Curated (2 up, 1 down); PMID 20059964, 15657444
- TRH (thyrotropin releasing hormone): ExTRI2 (3 up, 0 down); PMID 25448845
- TRIM63 (tripartite motif containing 63): ExTRI2; PMID 37585460
- ZDHHC7 (zDHHC palmitoyltransferase 7): ExTRI2 (2 up, 0 down); PMID 35492028

Repressed targets (54):
- ACSM3 (acyl-CoA synthetase medium chain family member 3): ExTRI2 (1 up, 1 down); PMID 35497935
- ATF3 (activating transcription factor 3): ExTRI2 (0 up, 3 down); PMID 37628783
- BCL2 (BCL2 apoptosis regulator): ExTRI2 (0 up, 2 down); PMID 25867342, 25338572, 23815903, 37210762
- BMAL1 (basic helix-loop-helix ARNT like 1): ExTRI2, NTNU Curated (1 up, 8 down); PMID 22249125, 20070857
- C1QTNF3 (C1q and TNF related 3): ExTRI2 (1 up, 2 down); PMID 37210762
- CCL2 (C-C motif chemokine ligand 2): ExTRI2 (1 up, 1 down); PMID 32895486
- CD5 (CD5 molecule): ExTRI2; PMID 29541070
- CDH2 (cadherin 2): ExTRI2; PMID 37946098
- CDKN2B (cyclin dependent kinase inhibitor 2B): ExTRI2 (0 up, 2 down); PMID 25682863, 28599486
- CEBPA (CCAAT enhancer binding protein alpha): ExTRI2 (1 up, 3 down); PMID 30026232
- CLDN5 (claudin 5): ExTRI2; PMID 37210762
- COL1A1 (collagen type I alpha 1 chain): ExTRI2; PMID 29458012
- CRYAA (crystallin alpha A): ExTRI2 (1 up, 2 down); PMID 26984531
- CS (citrate synthase): ExTRI2; PMID 36507464
- CXCL12 (C-X-C motif chemokine ligand 12): ExTRI2; PMID 28581520
- EGFR (epidermal growth factor receptor): ExTRI2, TRRUST, NTNU Curated (0 up, 12 down); PMID 22025675, 34805140
- FGFR1 (fibroblast growth factor receptor 1): TRRUST, NTNU Curated (0 up, 5 down); PMID 23569208
- FN1 (fibronectin 1): ExTRI2 (2 up, 1 down); PMID 35565995, 29458012
- GATA3 (GATA binding protein 3): ExTRI2; PMID 19602726
- GATA4 (GATA binding protein 4): ExTRI2 (0 up, 2 down); PMID 26252173
- GSTP1 (glutathione S-transferase pi 1): NTNU Curated; PMID 12186428
- HESX1 (HESX homeobox 1): ExTRI2; PMID 26252173
- HMOX1 (heme oxygenase 1): ExTRI2 (0 up, 4 down); PMID 32738388
- IFNG (interferon gamma): ExTRI2 (0 up, 2 down); PMID 35726707
- IL12B (interleukin 12B): ExTRI2, NTNU Curated (0 up, 4 down); PMID 23065757
- IL17A (interleukin 17A): ExTRI2; PMID 29541070
- IL9 (interleukin 9): ExTRI2 (0 up, 2 down); PMID 35440172
- INHBB (inhibin subunit beta B): ExTRI2 (0 up, 2 down); PMID 32156482
- MLXIPL (MLX interacting protein like): ExTRI2; PMID 24986741
- MMP2 (matrix metallopeptidase 2): ExTRI2; PMID 29458012
- MYCN (MYCN proto-oncogene, bHLH transcription factor): ExTRI2, NTNU Curated (1 up, 2 down); PMID 17951258, 33559506, 23671190
- NPHS1 (NPHS1 adhesion molecule, nephrin): ExTRI2 (0 up, 2 down); PMID 30948420
- NPPB (natriuretic peptide B): ExTRI2; PMID 26252173
- NPR1 (natriuretic peptide receptor 1): ExTRI2 (0 up, 3 down); PMID 27592451
- OCLN (occludin): ExTRI2; PMID 37210762
- PCK1 (phosphoenolpyruvate carboxykinase 1): ExTRI2 (0 up, 2 down); PMID 20385766
- PER2 (period circadian regulator 2): ExTRI2 (1 up, 1 down); PMID 20070857, 12213820
- PPARG (peroxisome proliferator activated receptor gamma): ExTRI2 (1 up, 1 down); PMID 30026232
- PTTG1 (PTTG1 regulator of sister chromatid separation, securin): ExTRI2, NTNU Curated (2 up, 6 down); PMID 22234868, 32549754, 36147471, 16888812
- SMAD2 (SMAD family member 2): ExTRI2, GEREDB, NTNU Curated (8 up, 2 down); PMID 12244575, 20979836, 29458012, 37946098
- SMAD3 (SMAD family member 3): ExTRI2, NTNU Curated (1 up, 4 down); PMID 12244575, 29458012, 25682863, 28599486
- SMAD7 (SMAD family member 7): ExTRI2, NTNU Curated (0 up, 20 down); PMID 22234868, 12244575, 12173049, 15950619, 12072443, 28108300, 29458012, 17931948 and 2 more
- SNAI2 (snail family transcriptional repressor 2): ExTRI2 (0 up, 2 down); PMID 28249899, 37946098
- SOD1 (superoxide dismutase 1): ExTRI2; PMID 37210762
- SOST (sclerostin): ExTRI2 (0 up, 2 down); PMID 29044507
- SREBF1 (sterol regulatory element binding transcription factor 1): ExTRI2 (0 up, 3 down); PMID 34869587
- STMN1 (stathmin 1): ExTRI2, TRRUST (1 up, 2 down); PMID 18930345, 22563190
- TBX21 (T-box transcription factor 21): ExTRI2 (0 up, 2 down); PMID 25472963, 19602726
- TIMP1 (TIMP metallopeptidase inhibitor 1): ExTRI2; PMID 29458012
- TJP1 (tight junction protein 1): ExTRI2; PMID 37210762
- TMBIM6 (transmembrane BAX inhibitor motif containing 6): ExTRI2, NTNU Curated (1 up, 4 down); PMID 21262377
- TNF (tumor necrosis factor): ExTRI2; PMID 26472224
- TNFRSF11B (TNF receptor superfamily member 11b): ExTRI2 (0 up, 5 down); PMID 20059964, 15657444
- UVRAG (UV radiation resistance associated): ExTRI2; PMID 28104298

Targets with no sign in the literature, given a positive sign by the database's default rules (10):
- CD40 (CD40 molecule): ExTRI2; PMID 27488034
- CD40LG (CD40 ligand): ExTRI2; PMID 27488034
- FLVCR1 (FLVCR choline and heme transporter 1): ExTRI2; PMID 34635142
- FZD9 (frizzled class receptor 9): ExTRI2; PMID 38217021
- GPS2 (G protein pathway suppressor 2): NTNU Curated; PMID 11217081
- HAMP (hepcidin antimicrobial peptide): GEREDB; PMID 17689119
- IHH (Indian hedgehog signaling molecule): ExTRI2; PMID 31284128
- KDR (kinase insert domain receptor): ExTRI2, NTNU Curated; PMID 21828131
- MSTN (myostatin): ExTRI2; PMID 20171187
- TGFBR2 (transforming growth factor beta receptor 2): ExTRI2; PMID 25472963
